EC 1.1.1.184: carbonyl reductase (NADPH) (BRENDA) (part 11 of 14)

Source tissue (continued):
- placenta; Homo sapiens [Bohren 1994]
- prostate (lower expression in prostate and testis than in ovary); Homo sapiens [Miura 2008]
- skeletal muscle; Homo sapiens [Kassner 2008]
- skeletal muscle (low expression of CBR3); Homo sapiens [Kassner 2008]
- stomach; Homo sapiens [Kassner 2008]
- stomach (low expression of CBR3); Homo sapiens [Kassner 2008]
- testis; Rattus norvegicus, Homo sapiens [Iwata 1990, Inazu 1992, Wermuth 1995]
- testis (high expression of CHCR1 at both the mRNA and protein levels); Cricetulus griseus [Miura 2009a]
- testis (high expression of CHCR2 at both the mRNA and protein levels); Cricetulus griseus [Miura 2009a]
- testis (lower expression in prostate and testis than in ovary); Homo sapiens [Miura 2008]
- uterus; Cricetulus griseus [Miura 2009a]
- vas deferens (mucosal epithelium cells); Rattus norvegicus [Iwata 1990]

Post-translational modification:
- in presence of S-nitrosoglutathione, S-glutathionylation of cysteines at positions 122, 150, 226, 227 occurs. GSNO treatment of CBR1 results in a 25-fold decrease in kcat with menadione, 4-benzoylpyridine, 2,3-hexanedione, daunorubicin and 1,4-naphthoquinone and an increased kcat for substrates containing a 1,2-diketo group in a ring structure such as 1,2-naphthoquinone, 9,10-phenanthrenequinone, isatin; Homo sapiens [Hartmanova 2013]
- presence of a disulfide bond between neighboring residues Cys226 and Cys227; Homo sapiens [Hartmanova 2013]

Variants:
- codon variants DELTA24 (truncation of disorder sequence of 4-27 bp at the 5'-terminus), aRCR (its nine out of 11 rare codons are adapted according to the codon bias in Escherichia coli), and mRCR (its disorder sequence of 4-27 bp at the 5'-terminus is truncated and nine out of 11 rare codons are adapted) are expressed at higher levels than the wild-type. Mutant mRCR presents highest enzyme activity. When compared with wild-type, mRCR shows an increase of 35.6% in the total activity of cell-free extracts; Candida parapsilosis [Zhang 2009a]
- design and construction of mutant enzymes, e.g. S1M1 and S1M4, with inverted cofactor specificity using computer-aided methods, in silico screening, three-dimensional structure modeling, and site-sirected mutagenesis, mutant screening, overview, the mutant enzyme utilizes NADH, but not NADPH as cofactor; Starmerella magnoliae [Morikawa 2005]
- gene sniffer mutants are highly sensitive to hyperoxia-induced oxidative stress, mutations in the gene lead to a reduced life span, age-related neurodegeneration, and motoric dysfunctions that deteriorate with age, analysis of the central nervous system in sniffer mutants reveals signifcant cortex and neutrophil vacuolization and apoptosis in the brain, overexpression confers neuronal protection against oxygen-induced apoptosis, increases resistance of flies to experimental normobaric hyperoxia, and improves general locomotor fitness, overview; Drosophila melanogaster [Maser 2006a]
- mutation of C-terminal peroxisomal targeting sequence SRL to SKL, SHL, SLL, and SL. Mutants SLL and SL are not catalytically active. Mutant SHL is gradually inactivated during incubation at 0°C. Both mutants SHL and SKL are tetramers and show kinetic parameters similar to wild-type; Sus scrofa [Tanaka 2008]
- removal of the extra-loop domain in 3alpha/hydroxysteroid dehydrogenase/carbonyl reductase may lead to the formation of an enzymatically active homotetramer; Comamonas testosteroni [Hoffmann 2007]
- residues of CBR3 exchanged to the corresponding amino acids of CBR1. Mutation of nine residues (236-244) in the vicinity of the catalytic center and a proline (P230) in CBR3 to the corresponding residues of CBR1 reveals a much higher kcat/Km value (5.7 micromol/min) towards isatin; Homo sapiens [El-Hawari 2009]
- site-directed mutagenesis, deletion of the N-terminal 31 residues, catalytic parameters similar to wild-type, decrase in melting temperature; Candida parapsilosis [Zhang 2008a]
- A89N/F154Y (Vmax and kcat values of the mutant enzyme are enhanced by 2.08 and 3.86fold, respectively, while the Km value decreases by 2.36fold compared to the wild type enzyme); Rhodotorula toruloides [Wang 2018]
- C227S (displays a similar kcat, but a 30fold higher Km value for S-nitrosoglutathione, and does not show substrate inhibition); Homo sapiens [Staab 2011]
- D218V (single nucleotide polymorphism); Canis lupus familiaris [Ferguson 2015]
- D236A/K238P/D239K/S240A/I241T/R242K/T243S/V244P (mutations introduce activity towards S-nitrosoglutathione); Homo sapiens [Staab 2011]
- DELTA31 (deletion of the N-terminal 31 residues, kinetic parameters KM and kcat are essentially the same as those of the wild-type. It forms a tetramer in solution, which is similar to the wild-type but is less stable. Melting temperature is 48°C, which is lower than that of the wild-type (52°C)); Candida parapsilosis [Zhang 2008b]
- E142M (increase in reaction velocity); Sus scrofa [Tang 2012]
- E142V (increase in reaction velocity); Sus scrofa [Tang 2012]
- G135A (the mutant shows decreased activity with 3-bromoacetophenone as compared to the wild type enzyme); Bacillus subtilis [Naeem 2018]
- G180A (the mutant shows slightly increased activity with 3-bromoacetophenone as compared to the wild type enzyme); Bacillus subtilis [Naeem 2018]
- H68D (produces (R)-enantiomer with low optical purity and yield); Candida parapsilosis [Zhang 2009b]
- H68D/P69D (produces (R)-enantiomer with low optical purity and yield); Candida parapsilosis [Zhang 2009b]
- I190A (the mutant shows decreased activity with 3-bromoacetophenone as compared to the wild type enzyme); Bacillus subtilis [Naeem 2018]
- M186A (the mutant shows increased activity with 3-bromoacetophenone as compared to the wild type enzyme); Bacillus subtilis [Naeem 2018]
- P230W (active towards isatin and 9,10-phenanthrenequinone as the wild-type); Homo sapiens [El-Hawari 2009]
- P230W (exhibits properties similar to the parent enzyme with regard to steroid specificities and kinetics toward substrates); Homo sapiens [Miura 2009b]
- P230W/D236A/K238P/D239K/S240A/I241T/R242K/T243S/V244P (mutations introduce activity towards S-nitrosoglutathione); Homo sapiens [Staab 2011]
- P69D (produces (R)-enantiomer with low optical purity and yield); Candida parapsilosis [Zhang 2009b]
- Q142M/C143S/P230W/D236A/K238P/D239K/S240A/I241T/R242K/T243S/V244P/H270S (mutations introduce activity towards S-nitrosoglutathione); Homo sapiens [Staab 2011]
- Q187A (the mutant shows increased activity with 3-bromoacetophenone as compared to the wild type enzyme); Bacillus subtilis [Naeem 2018]
- Q245H (inversion of enantioselectivity from (R)- to (S)-configuration of reduced acetophenone product, with enhanced enantioselectivity); Sporidiobolus salmonicolor [Zhu 2008]
- Q245L (inversion of enantioselectivity from (R)- to (S)-configuration of reduced acetophenone product, with enhanced enantioselectivity); Sporidiobolus salmonicolor [Zhu 2008]
- Q245P (inversion of enantioselectivity from (R)- to (S)-configuration of reduced acetophenone product, with enhanced enantioselectivity); Sporidiobolus salmonicolor [Zhu 2008]
- S172A (melting temperature is 46°C, which is lower than that of the wild-type (52°C). Shows no activity); Candida parapsilosis [Zhang 2008b]
- S172A (site-directed mutagenesis, decrease of melting temperature compared to wild-type. No catalytic activity); Candida parapsilosis [Zhang 2008a]
- S172T (melting temperature is 48°C, which is lower than that of the wild-type (52°C). Activity is essentially the same as the wild-type); Candida parapsilosis [Zhang 2008b]
- S172T (site-directed mutagenesis, decrease of melting temperature compared to wild-type. Catalytic activity similar to wild-type); Candida parapsilosis [Zhang 2008a]
- S41A/S42A/S43Q/W63I/Y64D/N65I/S66N (site-sirected mutagenesis, mutant S1M1 shows reduced activity and inverted cofactor specificity, using exclusively NADH, compared to the wild-type enzyme); Starmerella magnoliae [Morikawa 2005]
- S41A/S42A/S43R/W63I/Y64D/N65I/S66N (site-sirected mutagenesis, mutant S1M4 shows reduced activity and inverted cofactor specificity, using exclusively NADH, compared to the wild-type enzyme); Starmerella magnoliae [Morikawa 2005]
- S67D (produces (R)-enantiomer with low optical purity and yield); Candida parapsilosis [Zhang 2009b]
- S67D/H68D (double-point mutation inside the coenzyme-binding pocket results in a nearly 10fold increase and a 20fold decrease in the kcat/KM value when NADH and NADPH are used as cofactors, respectively, with kcat remaining essentially the same. Shows similar thermal stability to wild-type); Candida parapsilosis [Zhang 2008b]
- S67D/H68D (produces (R)-1-phenyl-1,2-ethanediol with high optical purity of 95.4% and a yield of 83.1% in the NADH-linked reaction. It results in a nearly 10fold increase and a 20fold decrease in the kcat/Km value when NADH and NADPH are used as the cofactors, respectively, but maintaining a kcat value essentially the same with respect to wild-type. The mutant has a stronger preference for NADH and weaker binding for NADPH. It exhibits a secondary structure and melting temperature similar to the wild-type form. NADH provides maximal protection against thermal and urea denaturation for S67D/H68D, in contrast to the effective protection by NADP(H) for the wild-type enzyme. Thus, the double point mutation S67D/H68D successfully converts the coenzyme specificity of SCR from NADP(H) to NAD(H) as well as the product enantioselectivity without disturbing enzyme stability); Candida parapsilosis [Zhang 2009b]
- S67D/H68D (site-directed mutagenesis, about 10fold increase and 20fold decrease for NADH and NADPH kcat/KM-value, respectively); Candida parapsilosis [Zhang 2008a]
- S67D/P69D (produces (R)-enantiomer with low optical purity and yield); Candida parapsilosis [Zhang 2009b]
- V166A (the mutant has increased activity with 2,2,2-trifluoroacetophenone compared to the wild type enzyme); Ogataea minuta [Honda 2019]
- V181A (the mutant shows strongly increased activity with 3-bromoacetophenone as compared to the wild type enzyme); Bacillus subtilis [Naeem 2018]
- V244M (inactive towards menadione, active towards isatin and 9,10-phenanthrenequinone as the wild-type); Homo sapiens [El-Hawari 2009]
- V244M (naturally occuring polymorphism in isozyme CBR3, the isozyme CBR M244 may reflect a faster association-dissociation rate for NADPH/NADP+ per catalytic cycle, residue 244 is not involved in direct cofactor interaction, overview); Homo sapiens [Lakhman 2005]
- V270D (renders the SCR as a homodimer, rather than a tetramer, without affecting the enzymatic activity. Melting temperature is 45°C, which is lower than that of the wild-type (52°C)); Candida parapsilosis [Zhang 2008b]
- V270D (site-directed mutagenesis, catalytic acitivity similar to wild-type, mutant forms a dimer); Candida parapsilosis [Zhang 2008a]
- V88I (functional genetic polymorphism. Mutation results in CBR1 isoforms with different binding affinities for cofactor NADPH and inhibitor rutin as well as different maximal velocities for reaction with daunorubicin and prostaglandin E2); Homo sapiens [Gonzalez-Covarrubias 2007]
- W144A (the mutant shows slightly increased activity with 3-bromoacetophenone as compared to the wild type enzyme); Bacillus subtilis [Naeem 2018]
- W230P (exhibits properties similar to the parent enzyme with regard to steroid specificities and kinetics toward substrates); Cricetulus griseus, Rattus norvegicus [Miura 2009b]
- Y141A (the mutant shows slightly increased activity with 3-bromoacetophenone as compared to the wild type enzyme); Bacillus subtilis [Naeem 2018]
- Y172A (Km value for 9,10-phenanthrenequinone (model substrate) is 12.5 times higher than that for the wild-type enzyme); Gallus gallus [Fukuda 2015]
- Y187A (melting temperature is 45°C, which is lower than that of the wild-type (52°C). Shows no activity); Candida parapsilosis [Zhang 2008b]
- Y187A (site-directed mutagenesis, decrease of melting temperature compared to wild-type. No catalytic activity); Candida parapsilosis [Zhang 2008a]
- Y187F (melting temperature is 46°C, which is lower than that of the wild-type (52°C). Shows no activity); Candida parapsilosis [Zhang 2008b]
- Y187F (site-directed mutagenesis, decrease of melting temperature compared to wild-type. No catalytic activity); Candida parapsilosis [Zhang 2008a]

Subunits:
- SSCR has two domains, an NADPH-binding domain and a substrate-binding domain, structure overview; Sporidiobolus salmonicolor [Kamitori 2005]
- enzyme from human liver indistinguishable from enzyme from brain; Homo sapiens [Wermuth 1986]
- molecular modeling and generation of a three-dimensional structural model; Homo sapiens [Slupe 2005]
- overview; Cavia porcellus, Mus musculus, Homo sapiens, Rattus norvegicus, Sus scrofa [Forrest 2000]
- partial structure modeling; Homo sapiens [Lakhman 2005]
- x * 23000, SDS-PAGE; Cavia porcellus [Nakayama 1982]
- x * 27000, SDS-PAGE; Sus scrofa, Bacillus subtilis, Ogataea minuta, Candida parapsilosis [Aoki 2006, Naeem 2018, Honda 2019, Sudhakara 2017]
- x * 31000, SDS-PAGE; Homo sapiens, Bacillus subtilis [Moschini 2015, Luo 2019]
- x * 31000, SDS-PAGE, x * 31590, calculated, His-tagged protein; Sus scrofa, Gallus gallus [Tang 2012]
- x * 31000, isozyme CHCR1, SDS-PAGE, x * 32000, isozyme CHCR2, SDS-PAGE, x * 34000, isozyme CHCR3, SDS-PAGE; Cricetulus griseus [Terada 2003]
- x * 3200, SDS-PAGE; Gluconobacter oxydans [Gao 2013]
- x * 32000, SDS-PAGE; Homo sapiens [Gonzalez-Covarrubias 2007]
- x * 32000, SDS-PAGE and calculated; Thermotoga maritima [Ma 2013]
- x * 32000, enzyme form T1, SDS-PAGE; Rattus norvegicus [Iwata 1990]
- x * 32000, recombinant His-tagged enzyme, SDS-PAGE; Thermotoga maritima [Ma 2013]
- x * 32800, SDS-PAGE, recombinant His-tagged protein; Canis lupus familiaris [Ferguson 2015]
- x * 33000, enzyme forms T2, T3, V1, V2, SDS-PAGE; Rattus norvegicus [Iwata 1990]
- x * 35000, SDS-PAGE; Scheffersomyces stipitis, [Candida] boidinii [Ye 2009b, Jin 2019]
- x * 35000, SDS-PAGE, x * 35032, calculated; Thermotoga maritima [Hou 2015]
- x * 40000, SDS-PAGE, His-tagged protein; Homo sapiens [Miura 2008]
- dimer; Drosophila melanogaster [Sgraja 2004]
- dimer (2 * 24000, SDS-PAGE, enzyme form CR1); Gallus gallus [Nishinaka 1993]
- dimer (2 * 31600, SDS-PAGE); Gluconobacter oxydans [Schweiger 2010]
- dimer (2 * 32000, SDS-PAGE); Starmerella magnoliae [Wada 1998]
- dimer (2 * 34000, SDS-PAGE); Homo sapiens [Maser 2006b]
- dimer (2 * 67000, SDS-PAGE); Candida parapsilosis [Peters 1993]
- dimer (crystallization data and homology modeling); Comamonas testosteroni [Hoffmann 2007]
- heterodimer; Candida parapsilosis [Karanam 2019]
- homodimer (analytic ultracentrifugation analysis, mutant V270D); Candida parapsilosis [Zhang 2008b]
- homotetramer (crystallography, wild-type); Candida parapsilosis [Zhang 2008b]
- homotetramer (gel filtration, mutant S67D/H68D and wild-type); Candida parapsilosis [Zhang 2009b]
- monomer; Homo sapiens, Cricetulus griseus, Rattus norvegicus [Wermuth 1986, Miura 2009b, Barracco 2020]
- monomer (1 * 30000, SDS-PAGE); Homo sapiens, Rhodotorula glutinis [Wermuth 1981, Kizaki 2005]
- monomer (1 * 30000, immunoblot analysis); Homo sapiens [Gonzalez-Covarrubias 2009]
- monomer (1 * 34000, SDS-PAGE); Cricetulus griseus [Miura 2009a]
- monomer (1 * 35000, SDS-PAGE); Cricetulus griseus [Miura 2009a]
- monomer (1 * 37000, SDS-PAGE); Kluyveromyces marxianus [Akita 2015]
- monomer (1 * 37500, enzyme form CR1, SDS-PAGE); Cavia porcellus [Usui 1984]
- monomer (1 * 38000, SDS-PAGE); Cricetulus griseus [Miura 2009a]
- monomer (1 * 40000, SDS-PAGE, 1 * 37533, calculated); Neurospora crassa [Richter 2011]
- monomer (1 * 46000, SDS-PAGE); Pichia kudriavzevii [Li 2010]
- monomer (SDS-PAGE, enzyme forms CR2, CR3); Gallus gallus [Nishinaka 1993]
- monomer ribbon diagram of tertiary structure, diagrams of additional members of SDR family; Sus scrofa [Ghosh 2001]
- oligomer (x * 190000, SDS-PAGE); Kluyveromyces lactis [Yamamoto 2002]
- oligomer (x * 24800, SDS-PAGE); Cylindrocarpon sclerotigenum [Saratani 2003]
- tetramer; Cavia porcellus [Nakayama 1986]
- tetramer (4 * 23000, mouse, SDS-PAGE); Mus musculus [Nakayama 1986]
- tetramer (4 * 24000, SDS-PAGE); Sus scrofa [Oritani 1992]
- tetramer (4 * 27000, SDS-PAGE); Oryctolagus cuniculus, Sus scrofa, Canis lupus familiaris [Imamura 1999, Usami 2003, Endo 2007]
- tetramer (4 * 27000, SDS-PAGE and crystallization data); Sus scrofa [Tanaka 2008]
- tetramer (4 * 32000, enzyme form CR2, SDS-PAGE); Cavia porcellus [Usui 1984]
- tetramer (4 * 44000, SDS-PAGE); Methanobacterium palustre [Bleicher 1991]
- tetramer (crystallization data); Candida parapsilosis [Zhang 2008a]
- tetramer (in presence of NADPH, in absence of cofactor the enzyme forms mixtures of dimer, monomer, and tetramer, SDS-PAGE and native PAGE); Streptomyces coelicolor [Teartasin 2004]
- tetramer (recombinant and native enzymes); Sus scrofa [Shimada 2003]

References:
[Wermuth 1981] Wermuth, B. Purification and properties of an NADPH-dependent carbonyl reductase from human brain. Relationship to prostaglandin 9-ketoreductase and xenobiotic ketone reductase (1981), J. Biol. Chem., 256, 1206-1213.
[Nakayama 1982] Nakayama, T.; Hara, A.; Sawada, H. Purification and characterization of a novel pyrazole-sensitive carbonyl reductase in guinea pig lung (1982), Arch. Biochem. Biophys., 217, 564-573.
[Iwata 1990] Iwata, N.; Inazu, N.; Takeo, S.; Satoh, T. Carbonyl reductases from rat testis and vas deferens. Purification, properties and localization (1990), Eur. J. Biochem., 193, 75-81.
[Oritani 1992] Oritani, H.; Deyashiki, Y.; Nakayama, T.; Hara, A.; Sawada, H.; Matsuura, K.; Bunai, Y.; Ohya, I. Purification and characterization of pig lung carbonyl reductase (1992), Arch. Biochem. Biophys., 292, 539-547.
[Usui 1984] Usui, S.; Hara, A.; Nakayama, T.; Sawada, H. Purification and characterization of two forms of microsomal carbonyl reductase in guinea pig liver (1984), Biochem. J., 223, 697-705.
[Nakayama 1986] Nakayama, T.; Yashiro, K.; Inoue, Y.; Matsuura, K.; Ichikawa, H.; Hara, A.; Sawada, H. Characterization of pulmonary carbonyl reductase of mouse and guinea pig (1986), Biochim. Biophys. Acta, 882, 220-227.
[Ghosh 2001] Ghosh, D.; Sawicki, M.; Pletnev, V.; Erman, M.; Ohno, S.; Nakajin, S.; Duax, W.L. Porcine carbonyl reductase: structural basis for a functional monomer in short chain dehydrogenases/reductases (2001), J. Biol. Chem., 276, 18457-18463.
[Nishinaka 1993] Nishinaka, T.; Kinoshita, Y.; Terada, N.; Terada, T.; Mizoguchi, T.; Nishihara, T. Characterization of multiple forms of carbonyl reductase from chicken liver (1993), Enzyme, 46, 221-228.
[Inazu 1992] Inazu, N.; Ruepp, B.; Wirth, H.; Wermuth, B. Carbonyl reductase from human testis: purification and comparison with carbonyl reductase from human brain and rat testis (1992), Biochim. Biophys. Acta, 1116, 50-56.
[Imamura 1999] Imamura, Y.; Migita, T.; Otagiri, M.; Choshi, T.; Hibino, S. Purification and catalytic properties of a tetrameric carbonyl reductase from rabbit heart (1999), J. Biochem., 125, 41-47.
[Peters 1993] Peters, J.; Minuth, T.; Kula, M.R. A novel NADH-dependent carbonyl reductase with an extremely broad substrate range from Candida parapsilosis: purification and characterization (1993), Enzyme Microb. Technol., 15, 950-958.
[Bohren 1994] Bohren, K.M.; Wermuth, B.; Harrison, D.; Ringe, D.; Petsko, G.A.; Gabbay, K.H. Expression, crystallization and preliminary crystallographic analysis of human carbonyl reductase (1994), J. Mol. Biol., 244, 659-664.
[Wada 1998] Wada, M.; Kataoka, M.; Kawabata, H.; Yasohara, Y.; Kizaki, N.; Hasegawa, J.; Shimizu, S. Purification and characterization of NADPH-dependent carbonyl reductase, involved in stereoselective reduction of ethyl 4-chloro-3-oxobutanoate, from Candida magnoliae (1998), Biosci. Biotechnol. Biochem., 62, 280-285.
[Forrest 2000] Forrest, G.L.; Gonzalez, B. Carbonyl reductase (2000), Chem. Biol. Interact., 129, 21-40.
[Wermuth 1986] Wermuth, B.; Platts, K.L.; Seidel, A.; Oesch, F. Carbonyl reductase provides the enzymatic basis of quinone detoxication in man (1986), Biochem. Pharmacol., 35, 1277-1282.
[Wermuth 1995] Wermuth, B.; Mader-Heinemann, G.; Ernst, E. Cloning and expression of carbonyl reductase from rat testis (1995), Eur. J. Biochem., 228, 473-479.
[Teartasin 2004] Teartasin, W.; Limpkin, C.; Glod, F.; Spencer, J.; Cox, R.J.; Simpson, T.J.; Crosby, J.; Crump, M.P.; Hadfield, A.T. Expression, purification and preliminary x-ray diffraction analysis of a ketoreductase from a type II polyketide synthase (2004), Acta Crystallogr. Sect. D, D60, 1137-1138.
[Yamamoto 2002] Yamamoto, H.; Kimoto, N.; Matsuyama, A.; Kobayashi, Y. Purification and properties of a carbonyl reductase useful for production of ethyl (S)-4-chloro-3-hydroxybutanoate from Kluyveromyces lactis (2002), Biosci. Biotechnol. Biochem., 66, 1775-1778.
[Saratani 2003] Saratani, Y.; Uheda, E.; Yamamoto, H.; Nishimura, A.; Yoshizako, F. Purification and properties of a carbonyl reductase involved in stereoselective reduction of ethyl 4-chloro-3-oxobutanoate from Cylindrocarpon sclerotigenum IFO 31855 (2003), Biosci. Biotechnol. Biochem., 67, 1417-1420.
[Kizaki 2005] Kizaki, N.; Sawa, I.; Yano, M.; Yasohara, Y.; Hasegawa, J. Purification and characterization of a yeast carbonyl reductase for synthesis of optically active (R)-styrene oxide derivatives (2005), Biosci. Biotechnol. Biochem., 69, 79-86.
[Usami 2003] Usami, N.; Ishikura, S.; Abe, H.; Nagano, M.; Uebuchi, M.; Kuniyasu, A.; Otagiri, M.; Nakayama, H.; Imamura, Y.; Hara, A. Cloning, expression and tissue distribution of a tetrameric form of pig carbonyl reductase (2003), Chem. Biol. Interact., 143-144, 353-361.
[Terada 2003] Terada, T.; Sugihara, Y.; Nakamura, K.; Mizobuchi, H.; Maeda, M. Further characterization of chinese hamster carbonyl reductases (CHCRs) (2003), Chem. Biol. Interact., 143-144, 373-381.
[Sgraja 2004] Sgraja, T.; Ulschmid, J.; Becker, K.; Schneuwly, S.; Klebe, G.; Reuter, K.; Heine, A. Structural insights into the neuroprotective-acting carbonyl reductase Sniffer of Drosophila melanogaster (2004), J. Mol. Biol., 342, 1613-1624.
[Shimada 2003] Shimada, H.; Fujiki, S.; Oginuma, M.; Asakawa, M.; Okawara, T.; Kato, K.; Yamamura, S.; Akita, H.; Hara, A.; Imamura, Y. Stereoselective reduction of 4-benzoylpyridine by recombinant pig heart carbonyl reductase (2003), J. Mol. Catal. B, 23, 29-35.
[Aoki 2006] Aoki, K.; Tanaka, N.; Ishikura, S.; Araki, N.; Imamura, Y.; Hara, A.; Nakamura, K.T. Crystallization and preliminary X-ray crystallographic studies of pig heart carbonyl reductase (2006), Acta Crystallogr. Sect. F, 62, 1037-1040.
[Maser 2006a] Maser, E. Neuroprotective role for carbonyl reductase? (2006), Biochem. Biophys. Res. Commun., 340, 1019-1022.
[Morikawa 2005] Morikawa, S.; Nakai, T.; Yasohara, Y.; Nanba, H.; Kizaki, N.; Hasegawa, J. Highly active mutants of carbonyl reductase S1 with inverted coenzyme specificity and production of optically active alcohols (2005), Biosci. Biotechnol. Biochem., 69, 544-552.
[Slupe 2005] Slupe, A.; Williams, B.; Larson, C.; Lee, L.M.; Primbs, T.; Bruesch, A.J.; Bjorklund, C.; Warner, D.L.; Peloquin, J.; Shadle, S.E.; Gambliel, H.A.; Cusack, B.J.; Olson, R.D.; Charlier, H.A. Reduction of 13-deoxydoxorubicin and daunorubicinol anthraquinones by human carbonyl reductase (2005), Cardiovasc. Toxicol., 5, 365-376.
[Lakhman 2005] Lakhman, S.S.; Ghosh, D.; Blanco, J.G. Functional significance of a natural allelic variant of human carbonyl reductase 3 (CBR3) (2005), Drug Metab. Dispos., 33, 254-257.
[Kamitori 2005] Kamitori, S.; Iguchi, A.; Ohtaki, A.; Yamada, M.; Kita, K. X-ray structures of NADPH-dependent carbonyl reductase from Sporobolomyces salmonicolor provide insights into stereoselective reductions of carbonyl compounds (2005), J. Mol. Biol., 352, 551-558.
[Maser 2006b] Maser, E.; Wsol, V.; Martin, H.J. 11beta-Hydroxysteroid dehydrogenase type 1: purification from human liver and characterization as carbonyl reductase of xenobiotics (2006), Mol. Cell. Endocrinol., 248, 34-37.
[Zhang 2008a] Zhang, R.; Xu, Y.; Sun, Y.; Nie, Y.; Mu, X.; Li, X.; Zhang, X.C.; Rao, Z. Crystallization and preliminary X-ray crystallographic analysis of a carbonyl reductase from Candida parapsilosis (2008), Acta Crystallogr. Sect. F, 64, 252-254.
[Endo 2007] Endo, S.; Matsunaga, T.; Nagano, M.; Abe, H.; Ishikura, S.; Imamura, Y.; Hara, A. Characterization of an oligomeric carbonyl reductase of dog liver: its identity with peroxisomal tetrameric carbonyl reductase (2007), Biol. Pharm. Bull., 30, 1787-1791.
[Gonzalez-Covarrubias 2007] Gonzalez-Covarrubias, V.; Ghosh, D.; Lakhman, S.S.; Pendyala, L.; Blanco, J.G. A functional genetic polymorphism on human carbonyl reductase 1 (CBR1 V88I) impacts on catalytic activity and NADPH binding affinity (2007), Drug Metab. Dispos., 35, 973-980.
[Hoffmann 2007] Hoffmann, F.; Sotriffer, C.; Evers, A.; Xiong, G.; Maser, E. Understanding oligomerization in 3alpha-hydroxysteroid dehydrogenase/carbonyl reductase from Comamonas testosteroni: an in silico approach and evidence for an active protein (2007), J. Biotechnol., 129, 131-139.
[Miura 2008] Miura, T.; Nishinaka, T.; Terada, T. Different functions between human monomeric carbonyl reductase 3 and carbonyl reductase 1 (2008), Mol. Cell. Biochem., 315, 113-121.
[Zhu 2008] Zhu, D.; Yang, Y.; Majkowicz, S.; Pan, T.H.; Kantardjieff, K.; Hua, L. Inverting the enantioselectivity of a carbonyl reductase via substrate-enzyme docking-guided point mutation (2008), Org. Lett., 10, 525-528.
[Tanaka 2008] Tanaka, N.; Aoki, K.; Ishikura, S.; Nagano, M.; Imamura, Y.; Hara, A.; Nakamura, K.T. Molecular basis for peroxisomal localization of tetrameric carbonyl reductase (2008), Structure, 16, 388-397.
[Zhang 2009a] Zhang, R.; Xu, Y.; Geng, Y.; Wang, S.; Sun, Y.; Xiao, R. Improved production of (R)-1-phenyl-1,2-ethanediol by a codon-optimized R-specific carbonyl reductase from Candida parapsilosis in Escherichia coli (2009), Appl. Biochem. Biotechnol., 160, 868-878.
[Zhang 2009b] Zhang, R.; Xu, Y.; Sun, Y.; Zhang, W.; Xiao, R. Ser67Asp and His68Asp substitutions in candida parapsilosis carbonyl reductase alter the coenzyme specificity and enantioselectivity of ketone reduction (2009), Appl. Environ. Microbiol., 75, 2176-2183.
[Miura 2009a] Miura, T.; Nishinaka, T.; Takama, M.; Murakami, M.; Terada, T. Chinese hamster monomeric carbonyl reductases of the short-chain dehydrogenase/reductase superfamily (2009), Chem. Biol. Interact., 178, 110-116.
[Miura 2009b] Miura, T.; Itoh, Y.; Takada, M.; Tsutsui, H.; Yukimura, T.; Nishinaka, T.; Terada, T. Investigation of the role of the amino acid residue at position 230 for catalysis in monomeric carbonyl reductase 3 (2009), Chem. Biol. Interact., 178, 211-214.
[El-Hawari 2009] El-Hawari, Y.; Favia, A.D.; Pilka, E.S.; Kisiela, M.; Oppermann, U.; Martin, H.J.; Maser, E. Analysis of the substrate-binding site of human carbonyl reductases CBR1 and CBR3 by site-directed mutagenesis (2009), Chem. Biol. Interact., 178, 234-241.
[Kassner 2008] Kassner, N.; Huse, K.; Martin, H.J.; Goedtel-Armbrust, U.; Metzger, A.; Meineke, I.; Brockmoeller, J.; Klein, K.; Zanger, U.M.; Maser, E.; Wojnowski, L. Carbonyl reductase 1 is a predominant doxorubicin reductase in the human liver (2008), Drug Metab. Dispos., 36, 2113-2120.
[Gonzalez-Covarrubias 2009] Gonzalez-Covarrubias, V.; Zhang, J.; Kalabus, J.L.; Relling, M.V.; Blanco, J.G. Pharmacogenetics of human carbonyl reductase 1 (CBR1) in livers from black and white donors (2009), Drug Metab. Dispos., 37, 400-407.
[Zhang 2008b] Zhang, R.; Zhu, G.; Zhang, W.; Cao, S.; Ou, X.; Li, X.; Bartlam, M.; Xu, Y.; Zhang, X.C.; Rao, Z. Crystal structure of a carbonyl reductase from Candida parapsilosis with anti-Prelog stereospecificity (2008), Protein Sci., 17, 1412-1423.
[Ye 2009b] Ye, Q.; Yan, M.; Yao, Z.; Xu, L.; Cao, H.; Li, Z.; Chen, Y.; Li, S.; Bai, J.; Xiong, J.; Ying, H.; Ouyang, P. A new member of the short-chain dehydrogenases/reductases superfamily: purification, characterization and substrate specificity of a recombinant carbonyl reductase from Pichia stipitis (2009), Biores. Technol., 100, 6022-6027.
[Ma 2013] Ma, Y.H.; Lv, D.Q.; Zhou, S.; Lai, D.Y.; Chen, Z.M. Characterization of an aldo-keto reductase from Thermotoga maritima with high thermostability and a broad substrate spectrum (2013), Biotechnol. Lett., 35, 757-762.
[Richter 2011] Richter, N.; Hummel, W. Biochemical characterisation of a NADPH-dependent carbonyl reductase from Neurospora crassa reducing alpha- and beta-keto esters (2011), Enzyme Microb. Technol., 48, 472-479.
[Schweiger 2010] Schweiger, P.; Gross, H.; Deppenmeier, U. Characterization of two aldo-keto reductases from Gluconobacter oxydans 621H capable of regio- and stereoselective alpha-ketocarbonyl reduction (2010), Appl. Microbiol. Biotechnol., 87, 1415-1426.
[Gao 2013] Gao, C.; Zhang, L.; Xie, Y.; Hu, C.; Zhang, Y.; Li, L.; Wang, Y.; Ma, C.; Xu, P. Production of (3S)-acetoin from diacetyl by using stereoselective NADPH-dependent carbonyl reductase and glucose dehydrogenase (2013), Biores. Technol., 137, 111-115.
[Staab 2011] Staab, C.A.; Hartmanova, T.; El-Hawari, Y.; Ebert, B.; Kisiela, M.; Wsol, V.; Martin, H.J.; Maser, E. Studies on reduction of S-nitrosoglutathione by human carbonyl reductases 1 and 3 (2011), Chem. Biol. Interact., 191, 95-103.
[Hartmanova 2013] Hartmanova, T.; Tambor, V.; Len?o, J.; Staab-Weijnitz, C.A.; Maser, E.; Wsol, V. S-nitrosoglutathione covalently modifies cysteine residues of human carbonyl reductase 1 and affects its activity (2013), Chem. Biol. Interact., 202, 136-145.
[Tang 2012] Tang, X.; Mu, P.; Wu, J.; Jiang, J.; Zhang, C.; Zheng, M.; Deng, Y. Carbonyl reduction of mequindox by chicken and porcine cytosol and cloned carbonyl reductase 1 (2012), Drug Metab. Dispos., 40, 788-795.
[Bleicher 1991] Bleicher, K.; Winter, J. Purification and properties of F420- and NADP(+)-dependent alcohol dehydrogenases of Methanogenium liminatans and Methanobacterium palustre, specific for secondary alcohols (1991), Eur. J. Biochem., 200, 43-51.
[Li 2010] Li, N.; Ni, Y.; Sun, Z. Purification and characterization of carbonyl reductase from Candida krusei SW 2026 involved in enantioselective reduction of ethyl 2-oxo-4-phenylbutyrate (2010), J. Mol. Catal. B, 66, 190-197.
[Hou 2015] Hou, H.; Li, R.; Wang, X.; Yuan, Z.; Liu, X.; Chen, Z.; Xu, X. Crystallographic analysis of a novel aldo-keto reductase from Thermotoga maritima in complex with NADP+ (2015), Acta Crystallogr. Sect. F, 71, 847-855.
[Ferguson 2015] Ferguson, D.C.; Cheng, Q.; Blanco, J.G. Characterization of the canine snthracycline-metabolizing enzyme carbonyl reductase 1 (cbr1) and the functional isoform cbr1 V218 (2015), Drug Metab. Dispos., 43, 922-927.
[Fukuda 2015] Fukuda, Y.; Sone, T.; Sakuraba, H.; Araki, T.; Ohshima, T.; Shibata, T.; Yoneda, K. A novel NAD(P)H-dependent carbonyl reductase specifically expressed in the thyroidectomized chicken fatty liver: catalytic properties and crystal structure (2015), FEBS J., 282, 3918-3928.
[Akita 2015] Akita, H.; Watanabe, M.; Suzuki, T.; Nakashima, N.; Hoshino, T. Molecular cloning and characterization of two YGL039w genes encoding broad specificity NADPH-dependent aldehyde reductases from Kluyveromyces marxianus strain DMB1 (2015), FEMS Microbiol. Lett., 362, pii: fnv116.
[Moschini 2015] Moschini, R.; Peroni, E.; Rotondo, R.; Renzone, G.; Melck, D.; Cappiello, M.; Srebot, M.; Napolitano, E.; Motta, A.; Scaloni, A.; Mura, U.; Del-Corso, A. NADP(+)-dependent dehydrogenase activity of carbonyl reductase on glutathionylhydroxynonanal as a new pathway for hydroxynonenal detoxification (2015), Free Radic. Biol. Med., 83, 66-76.
[Jin 2019] Jin, Q.; Wu, Z.; Dou, Y.; Yang, Y.; Xia, J.; Jin, Z. A novel carbonyl reductase with anti-Prelog stereospecificity for the production of t-butyl 6-cyano-(3R,5R)-dihydroxyhexanoate (2019), 3 Biotech, 9, 194 .
[Barracco 2020] Barracco, V.; Moschini, R.; Renzone, G.; Cappiello, M.; Balestri, F.; Scaloni, A.; Mura, U.; Del-Corso, A. Dehydrogenase/reductase activity of human carbonyl reductase 1 with NADP(H) acting as a prosthetic group (2020), Biochem. Biophys. Res. Commun., 522, 259-263 .
[Naeem 2018] Naeem, M.; Rehman, A.; Shen, B.; Ye, L.; Yu, H. Semi-rational engineering of carbonyl reductase YueD for efficient biosynthesis of halogenated alcohols with in situ cofactor regeneration (2018), Biochem. Eng. J., 137, 62-70 .
[Luo 2019] Luo, W.; Du, H.; Bonku, E.; Hou, Y.; Li, L.; Wang, X.; Yang, Z. An alkali-tolerant carbonyl reductase from Bacillus subtilis by gene mining identification and application (2019), Catal. Lett., 149, 2973-2983 .
[Karanam 2019] Karanam, V.; Chaudhury, D.; Chadha, A. Understanding (R) specific carbonyl reductase from candida parapsilosis ATCC 7330 [CpCR] Substrate scope, kinetic studies and the role of zinc (2019), Catalysts, 9, 702 .
[Honda 2019] Honda, K.; Ono, T.; Okano, K.; Miyake, R.; Dekishima, Y.; Kawabata, H. Expression of engineered carbonyl reductase from Ogataea minuta in Rhodococcus opacus and its application to whole-cell bioconversion in anhydrous solvents (2019), J. Biosci. Bioeng., 127, 145-149 .
[Sudhakara 2017] Sudhakara, S.; Chadha, A. A carbonyl reductase from Candida parapsilosis ATCC 7330 substrate selectivity and enantiospecificity (2017), Org. Biomol. Chem., 15, 4165-4171 .
[Wang 2018] Wang, X.; Lin, C.; Zhang, X.; Liu, Z.; Zheng, Y. Improvement of a newly cloned carbonyl reductase and its application to biosynthesize chiral intermediate of duloxetine (2018), Process Biochem., 70, 124-128 .